Organism: Acinetobacter baumannii (strain AYE)

Sub-pathway: D-glyceraldehyde 3-phosphate and glycerone phosphate from D-glucose
Step 2 of 4: Glucose-6-phosphate isomerase, gene pgi (ABAYE3801), UniProt B0V6J2, EC 5.3.1.9
  alpha-D-glucose 6-phosphate = beta-D-fructose 6-phosphate [RHEA:11816]
  Location: Cytoplasm
  Evidence for the pathway: by sequence model

Sub-pathway: D-glyceraldehyde 3-phosphate from glycerone phosphate
Step 1 of 1: Triosephosphate isomerase, gene tpiA (ABAYE3443), UniProt B0VE65, EC 5.3.1.1
  D-glyceraldehyde 3-phosphate = dihydroxyacetone phosphate [RHEA:18585]
  Location: Cytoplasm
  Evidence for the pathway: by sequence model

Sub-pathway: pyruvate from D-glyceraldehyde 3-phosphate
Step 2 of 5: Phosphoglycerate kinase, gene pgk (ABAYE2090), UniProt B0VD03, EC 2.7.2.3
  (2R)-3-phosphoglycerate + ATP = (2R)-3-phospho-glyceroyl phosphate + ADP [RHEA:14801]
  Location: Cytoplasm
  Evidence for the pathway: by sequence model
Step 4 of 5: Enolase, gene eno (ABAYE1669), UniProt B0V677, EC 4.2.1.11
  (2R)-2-phosphoglycerate = phosphoenolpyruvate + H2O [RHEA:10164]
  Cofactors: Mg(2+)
  Location: Cytoplasm. Secreted. Cell surface
  Evidence for the pathway: by sequence model

Pathway: glycolysis (carbohydrate degradation) in Acinetobacter baumannii (strain AYE).
